Oxidative demethylation: reactions of human microbiome metabolites

Source: MiMeDB, the Microbial Metabolites Database

Reactions (main precursor => main product):
4-methoxybenzoic acid => Formaldehyde; enzyme: Cytochrome p450 CYP199A2; found in 1 microbe, among them Rhodopseudomonas palustris; source RHEA